MNXR155546: Diacylglycerol acylhydrolase (16:0/20:5(5Z,8Z,11Z,14Z,17Z))

Reaction: 1,2-Diacyl-sn-glycerol(16:0/20:5(5Z,8Z,11Z,14Z,17Z)) + H2O = 1-monoacylglycerol (16:0) + (5Z,8Z,11Z,14Z,17Z)-eicosapentaenoate
Not balanced or not checked.
Compounds:
- 1,2-Diacyl-sn-glycerol(16:0/20:5(5Z,8Z,11Z,14Z,17Z)) (MNXM1091517; biggM:12dgr160205n3)
- H2O (WATER; mnx:WATER), H2O, charge 0, SMILES [H]O[H]
- 1-monoacylglycerol (16:0) (MNXM147358; biggM:mag160)
- (5Z,8Z,11Z,14Z,17Z)-eicosapentaenoate (MNXM727959; chebi:58562), C20H29O2, charge -1, SMILES CC/C=C\C/C=C\C/C=C\C/C=C\C/C=C\CCCC(=O)[O-]

The same reaction in each source database:
- BiGG DAGAH_PALM_EPA_c (Diacylglycerol acylhydrolase (16:0/20:5(5Z,8Z,11Z,14Z,17Z))): H+ + Timnodonic acid C20:5, n-3 + 1-monoacylglycerol (16:0) = H2O H2O + 1,2-Diacyl-sn-glycerol(16:0/20:5(5Z,8Z,11Z,14Z,17Z))
